C2 domain-containing protein 3
KEGG ortholog K16751
Symbol: C2CD3

## Diseases
Oral-facial-digital syndrome (H00454)

## Functional classification
KEGG Orthology (KO) > Brite Hierarchies > Protein families: genetic information processing > Chromosome and associated proteins
KEGG Orthology (KO) > Brite Hierarchies > Protein families: signaling and cellular processes > Cilium and associated proteins
Chromosome and associated proteins > Eukaryotic type > Centrosome formation proteins > Other centrosome associated proteins
Cilium and associated proteins > Primary cilia and associated proteins > Other primary cilia associated proteins

## Genes in model organisms
Homo sapiens (human): C2CD3
Mus musculus (house mouse): C2cd3
Drosophila melanogaster (fruit fly): CG32425
Rattus norvegicus (rat): C2cd3
Danio rerio (zebrafish): c2cd3

## References
Hoover AN et al. C2cd3 is required for cilia formation and Hedgehog signaling in mouse. Development 135:4049-58 (2008) doi:10.1242/dev.029835
